Pathway: (S)-allantoin degradation
Organism: Escherichia coli (strain K12 / MC4100 / BW2952)

Class: Nitrogen metabolism

Member: Ureidoglycolate lyase, gene allA (BWG_0382), UniProt C4ZUV5, EC 4.3.2.3
  (S)-ureidoglycolate = urea + glyoxylate [RHEA:11304]
  Cofactors: Ni(2+)
  Evidence for the pathway: by sequence model

Sub-pathway: allantoate from (S)-allantoin
Step 1 of 1: Allantoinase, gene allB (BWG_0388), UniProt C4ZUW1, EC 3.5.2.5
  (S)-allantoin + H2O = allantoate + H(+) [RHEA:17029]
  Cofactors: Zn(2+)
  Function: Catalyzes the conversion of allantoin (5-ureidohydantoin) to allantoic acid by hydrolytic cleavage of the five-member hydantoin ring.
  Evidence for the pathway: by sequence model
